SUCNR1 (Homo sapiens): relations recorded in Comparative Toxicogenomics Database
This database curates links between chemicals and genes. Its gene-to-gene pairs are inferred by rule, often only because both genes are linked to the same chemical, so the cited papers may not show a direct effect.

SUCNR1 has its expression controlled by PPARA [PMID 19710929].
SUCNR1 is affected by Lasiocarpine [PMID 32234424]; O-methyleugenol [PMID 32234424]; S-(1,2-dichlorovinyl)-L-cysteine [PMID 35811015]; Zinc deficiency [PMID 18593933]; aflatoxin B1 [PMID 27153756]; all-trans-retinoic acid [PMID 33167477]; benzo[a]pyrene [PMID 32234424]; carbamazepine [PMID 25979313]; cisplatin [PMID 27594783]; copper(II) sulfate [PMID 19549813]; lipopolysaccharide [PMID 35811015]; nickel atom [PMID 24768652]; pentanal [PMID 26079696]; pirinixic acid [PMID 19710929]; propanal [PMID 26079696]; protein kinase inhibitor [PMID 28003376]; silicon dioxide [PMID 23806026]; sulforaphane [PMID 26833863]; trichostatin A [PMID 26705709]; valproic acid [PMID 17292431, 25979313, 26705709, 29154799]; zoledronic acid [PMID 24714768].